Reaction: H(+) (MNXM1) + ADP (MNXM40333) + 3-dehydro-4-O-phospho-D-erythronate (MNXM483976) = 3-dehydro-D-erythronate (MNXM3483) + ATP (MNXM3)
Mass and charge balanced.
Compounds:
- H(+) (MNXM1; mnx:PROTON), H, charge 1, SMILES [H+]
- ADP (MNXM40333; chebi:456216), C10H12N5O10P2, charge -3, SMILES NC1=NC=NC2=C1N=CN2[C@@H]1O[C@H](COP(=O)([O-])OP(=O)([O-])[O-])[C@@H](O)[C@H]1O
- 3-dehydro-4-O-phospho-D-erythronate (MNXM483976; chebi:136593), C4H4O8P, charge -3, SMILES O=C([O-])[C@H](O)C(=O)COP(=O)([O-])[O-]
- 3-dehydro-D-erythronate (MNXM3483; chebi:57958), C4H5O5, charge -1, SMILES O=C([O-])[C@H](O)C(=O)CO
- ATP (MNXM3; chebi:30616), C10H12N5O13P3, charge -4, SMILES NC1=NC=NC2=C1N=CN2[C@@H]1O[C@H](COP(=O)([O-])OP(=O)([O-])OP(=O)([O-])[O-])[C@@H](O)[C@H]1O

The same reaction in each source database:
- KEGG: ATP + 3-Dehydro-L-threonate <=> ADP + 3-Dehydro-4-phospho-D-erythronate
- MetaCyc: ATP + 3-dehydro-D-erythronate => ADP + 3-dehydro-4-phospho-D-erythronate + H+
- Rhea: 3-dehydro-D-erythronate + ATP = 3-dehydro-4-O-phospho-D-erythronate + ADP + H(+)
- ModelSEED: ATP + 3-dehydro-L-threonate = ADP + H+ + (2R)-2-hydroxy-3-oxo-4-(phosphonatooxy)butanoate

Names: ATP:3-dehydro-D-erythronate 4-phosphotransferase; ATP:3-dehydro-L-threonate 4-phosphotransferase; 3-dehydrotetronate 4-kinase
EC numbers: 2.7.1.217 (3-dehydrotetronate 4-kinase)
Source identifiers: KEGG R11707, MetaCyc RXN-18594, Rhea 52556, ModelSEED rxn44182
MetaNetX MNXR169888
